mitomycin 6-O-methyltransferase
KEGG ortholog K21427
Symbol: mmcR
EC: 2.1.1.316

Functional classification:
  KEGG Orthology (KO) > Not Included in Pathway or Brite > Unclassified: metabolism > Enzymes with EC numbers
  Enzymes > 2. Transferases > 2.1  Transferring one-carbon groups > 2.1.1  Methyltransferases > 2.1.1.316  mitomycin 6-O-methyltransferase

Cross-references:
  COG: COG2519

References:
  Gruschow S et al. Hydroxyquinone O-methylation in mitomycin biosynthesis. J Am Chem Soc 129:6470-6 (2007) doi:10.1021/ja0700193
